Reaction: ps_BS + H(+) = phosphatidylethanolamine + CO2
Mass and charge balanced.

The same reaction in each source database:
- ModelSEED: H+ + ps_BS = CO2 + Phosphatidylethanolamine

Names: Phsophatidyl-L-serine carboxy-lyase; Phosphatidylserine decarboxylase; R02055; phosphatidylserine decarboxylase
EC numbers: 4.1.1.65 (phosphatidylserine decarboxylase)
Source identifiers: ModelSEED rxn06090
MetaNetX MNXR192021
